Multicompartment model for receptor signaling
Spatial Aspects in Biological System Simulations. Haluk Resat, et al. Methods Enzymol. ;487:485-511. PMC3371646, F2

Multicompartment model for receptor signaling. Early endosome (EE) vesicles can form from the cell membrane. EE vesicles can be of two types, smooth and coated pit, with different receptor complex internalization characteristics. Smooth and coated pit EE vesicles also have different trafficking dynamic rates. These vesicles can either recycle back to the plasma membrane or merge into the sorting endosome, which regulates the eventual protein degradation process through the lysosome pathway. The number of EE vesicles changes in time according to the system dynamics. Each compartment is represented with its own receptor signaling network, which is essentially a more complex version of the example given in . Further details can be found in , ).
